EC 2.7.1.65: scyllo-inosamine 4-kinase (BRENDA)
Reaction: ATP + 1-amino-1-deoxy-scyllo-inositol = ADP + 1-amino-1-deoxy-scyllo-inositol 4-phosphate
Class: Transferases > Transferring phosphorus-containing groups > Phosphotransferases with an alcohol group as acceptor
Synonyms: ATP:inosamine phosphotransferase, kinase, scyllo-inosamine (phosphorylating), scyllo-inosamine kinase
KEGG pathways: Biosynthesis of secondary metabolites; Streptomycin biosynthesis
MetaCyc pathways: streptomycin biosynthesis

Walker, J.B.; Walker, M.S. Enzymatic synthesis of streptidine from scyllo-inosamine (1967), Biochemistry, 6, 3821-3829.
Organisms: Streptomyces bikiniensis, Streptomyces griseus
Protein: ATCC 11062 [Streptomyces bikiniensis]; ATCC 12475 [Streptomyces griseus]
Natural substrates and products: ATP + scyllo-inosamine -> ADP + 1-amino-1-deoxy-scyllo-inositol 4-phosphate (reaction involved in biosynthesis of streptidine from myo-inositol) [Streptomyces bikiniensis]
Substrates and products: 2'-deoxy-ATP + scyllo-inosamine -> 2'-deoxy-ADP + scyllo-inosamine phosphate [Streptomyces bikiniensis]; ATP + 1-amino-1-deoxy-scyllo-inositol -> ADP + 1-amino-1-deoxy-scyllo-inositol 4-phosphate (no activity with streptidine, myoinosamine-2, DL-myoinosamine-4 and neoinosamine-2; product: scyllo-inosamine-phosphate) [Streptomyces bikiniensis]; ATP + 1-amino-1-deoxy-scyllo-inositol -> ADP + 1-amino-1-deoxy-scyllo-inositol 4-phosphate (i.e. scyllo-inosamine; product: scyllo-inosamine-phosphate) [Streptomyces bikiniensis]; ATP + 2-deoxystreptamine -> ? [Streptomyces bikiniensis]; ATP + streptamine -> ? [Streptomyces bikiniensis]
Metals and ions: Mg2+ (required for activity) [Streptomyces bikiniensis]
Inhibitors (-): p-chloromercuribenzoate [Streptomyces bikiniensis]
Source tissue: mycelium [Streptomyces griseus, Streptomyces bikiniensis]

Walker, J.B. ATP:inosamine phosphotransferase(s) (1975), Methods Enzymol., 43, 444-451.
Organisms: Streptomyces bikiniensis
Protein: ATCC 11062
Substrates and products: ATP + 1-amino-1-deoxy-scyllo-inositol -> ADP + 1-amino-1-deoxy-scyllo-inositol 4-phosphate (no activity with guanidinodeoxy-scyllo-inositol); ATP + 1-amino-1-deoxy-scyllo-inositol -> ADP + 1-amino-1-deoxy-scyllo-inositol 4-phosphate (no activity with CTP, UTP, dTTP or GTP); ATP + 1-amino-1-deoxy-scyllo-inositol -> ADP + 1-amino-1-deoxy-scyllo-inositol 4-phosphate (i.e. scyllo-inosamine); ATP + 1D-1-guanidino-3-amino-1,3-dideoxy-scyllo-inositol -> 1D-1-guanidino-3-amino-1,3-dideoxy-scyllo-inositol 6-phosphate + ADP; ATP + streptamine -> ?
Metals and ions: Mg2+ (or Mn2+ required); Mn2+ (or Mg2+ required)
Source tissue: mycelium
pH optimum: 7.4 (assay at)
Stability: mercaptan required during purification; purified enzyme preparations are stabilized by addition of serum albumin and mercaptans
Purification: ammonium sulfate, Sephadex G-100 or DEAE-cellulose